(16R)-ent-kauran-16-ol (cpd48351) in ModelSEED biochemistry

formula C20H34O, charge 0, mass 290.488; SMILES CC1(C)CCC[C@]2(C)[C@@H]1CC[C@@]13C[C@@H](CC[C@H]12)[C@](C)(O)C3; InChIKey FZSRMADKTOBCNT-HFJXXIIPSA-N

MetaCyc CPD-23584

Formed in:
- H2O + Copalyl diphosphate <=> PPi + (16R)-ent-kauran-16-ol (rxn59161)
Consumed in:
- (16R)-ent-kauran-16-ol => (16R)-ent-kauran-16,19-diol (rxn57401)